Biopolymer metabolism: steps and enzymes across species

Class: Biopolymer metabolism. Curated in 1 organisms.

Members:
- Rubber oxygenase (EC 1.13.-.-), 1 protein
